Curated chemical-gene interactions, Comparative Toxicogenomics Database (part 5 of 14)
Organism: Mus musculus

- [the compound co-treated with PPARA] results in decreased expression of CFB mRNA (PMID 20813756)
- PPARA protein promotes the reaction [the compound results in decreased expression of CFB mRNA] (PMID 18467677, 20059764)
- [the compound co-treated with PPARA] results in decreased expression of CFH mRNA (PMID 20813756)
- PPARA protein promotes the reaction [the compound results in decreased expression of CFH mRNA] (PMID 18467677)
- [the compound binds to and results in increased activity of PPARA protein] which results in decreased expression of CFI mRNA (PMID 19710929)
- [the compound co-treated with PPARA] results in decreased expression of CFI mRNA (PMID 20813756)
- [the compound binds to and results in increased activity of PPARA protein] which results in decreased expression of CHAC2 mRNA (PMID 19710929)
- PPARA protein promotes the reaction [the compound results in increased expression of CHAF1A mRNA] (PMID 17950772)
- [the compound binds to and results in increased activity of PPARA protein] which results in increased expression of CHD3 mRNA (PMID 19710929)
- [the compound binds to and results in increased activity of PPARA protein] which results in increased expression of CHD4 mRNA (PMID 19710929)
- [the compound co-treated with PPARA] results in increased expression of CHEK1 mRNA (PMID 20813756)
- [the compound co-treated with PPARA] results in increased expression of CHI3L1 mRNA (PMID 20813756)
- [the compound binds to and results in increased activity of PPARA protein] which results in increased expression of CHKB mRNA (PMID 19710929)
- [the compound binds to and results in increased activity of PPARA protein] which results in increased expression of CHPT1 mRNA (PMID 19710929)
- [the compound binds to and results in increased activity of PPARA protein] which results in decreased expression of CHRD mRNA (PMID 19710929)
- PPARA protein promotes the reaction [the compound results in increased expression of CHTF18 mRNA] (PMID 17950772)
- [the compound binds to and results in increased activity of PPARA protein] which results in increased expression of CIDEA mRNA (PMID 19710929)
- PPARA protein promotes the reaction [the compound results in increased expression of CIDEA mRNA] (PMID 17950772, 20059764)
- PPARA gene mutant form inhibits the reaction [the compound results in increased expression of CIDEC mRNA] (PMID 28049043)
- PPARA protein promotes the reaction [the compound results in increased expression of CIDEC mRNA] (PMID 20059764)
- NCF1 protein promotes the reaction [the compound results in decreased expression of CILK1 mRNA] (PMID 17950772)
- PPARA protein affects the reaction [the compound results in decreased expression of CIRBP mRNA] (PMID 21318169)
- [the compound binds to and results in increased activity of PPARA protein] which results in increased expression of CISD3 mRNA (PMID 19710929)
- [the compound binds to and results in increased activity of PPARA protein] which results in decreased expression of CISH mRNA (PMID 19710929)
- [the compound co-treated with PPARA] results in decreased expression of CISH mRNA (PMID 20813756)
- PPARA protein affects the reaction [the compound results in decreased expression of CISH mRNA] (PMID 21318169)
- [the compound binds to and results in increased activity of PPARA protein] which results in decreased expression of CITED1 mRNA (PMID 19710929)
- [the compound binds to and results in increased activity of PPARA protein] which results in decreased expression of CITED2 mRNA (PMID 19710929)
- [the compound binds to and results in increased activity of PPARA protein] which results in decreased expression of CLCN2 mRNA (PMID 19710929)
- [the compound co-treated with PPARA] results in decreased expression of CLCN2 mRNA (PMID 20813756)
- [the compound binds to and results in increased activity of PPARA protein] which results in decreased expression of CLDN1 mRNA (PMID 19710929)
- [the compound binds to and results in increased activity of PPARA protein] which results in increased expression of CLDN14 mRNA (PMID 19710929)
- [the compound binds to and results in increased activity of PPARA protein] which results in increased expression of CLDN23 mRNA (PMID 19710929)
- [the compound co-treated with PPARA] results in decreased expression of CLEC2H mRNA (PMID 20813756)
- [the compound co-treated with PPARA] results in decreased expression of CLEC4A3 mRNA (PMID 20813756)
- [the compound binds to and results in increased activity of PPARA protein] which results in increased expression of CLN8 mRNA (PMID 19710929)
- [the compound binds to and results in increased activity of PPARA protein] which results in increased expression of CLOCK mRNA (PMID 19710929)
- [the compound binds to and results in increased activity of PPARA protein] which results in increased expression of CLP1 mRNA (PMID 19710929)
- [the compound binds to and results in increased activity of PPARA protein] which results in increased expression of CLPX mRNA (PMID 19710929)
- PPARA protein promotes the reaction [the compound results in decreased expression of CMAH mRNA] (PMID 20059764)
- [the compound binds to and results in increased activity of PPARA protein] which results in increased expression of CMBL mRNA (PMID 19710929)
- NCF1 protein promotes the reaction [the compound results in decreased expression of CMTM5 mRNA] (PMID 17950772)
- [the compound binds to and results in increased activity of PPARA protein] which results in decreased expression of CNIH2 mRNA (PMID 19710929)
- [the compound binds to and results in increased activity of PPARA protein] which results in increased expression of CNKSR1 mRNA (PMID 19710929)
- [the compound co-treated with PPARA] results in increased expression of CNNM1 mRNA (PMID 20813756)
- [the compound binds to and results in increased activity of PPARA protein] which results in increased expression of CNRIP1 mRNA (PMID 19710929)
- [the compound binds to and results in increased activity of PPARA protein] which results in decreased expression of CNTN1 mRNA (PMID 19710929)
- [the compound binds to and results in increased activity of PPARA protein] which results in decreased expression of COBL mRNA (PMID 19710929)
- [the compound binds to and results in increased activity of PPARA protein] which results in increased expression of COIL mRNA (PMID 19710929)
- [the compound binds to and results in increased activity of PPARA protein] which results in decreased expression of COL15A1 mRNA (PMID 19710929)
- [the compound binds to and results in increased activity of PPARA protein] which results in increased expression of COL17A1 mRNA (PMID 19710929)
- PPARA protein promotes the reaction [the compound results in decreased expression of COL18A1 mRNA] (PMID 20059764)
- the compound inhibits the reaction [[Methionine deficiency co-treated with Choline deficiency] results in increased expression of COL1A1 mRNA] (PMID 19593819)
- [the compound binds to and results in increased activity of PPARA protein] which results in increased expression of COL4A5 mRNA (PMID 19710929)
- [the compound binds to and results in increased activity of PPARA protein] which results in increased expression of COL5A1 mRNA (PMID 19710929)
- [the compound binds to and results in increased activity of PPARA protein] which results in increased expression of COL5A2 mRNA (PMID 19710929)
- [the compound co-treated with PPARA] results in decreased expression of COLEC10 mRNA (PMID 20813756)
- [the compound binds to and results in increased activity of PPARA protein] which results in increased expression of COMT mRNA (PMID 19710929)
- PPARA protein promotes the reaction [the compound results in increased expression of COPS6 mRNA] (PMID 20059764)
- [the compound binds to and results in increased activity of PPARA protein] which results in increased expression of COQ3 mRNA (PMID 19710929)
- [the compound co-treated with PPARA] results in decreased expression of COQ8A mRNA (PMID 20813756)
- [the compound binds to and results in increased activity of PPARA protein] which results in increased expression of COX6B2 mRNA (PMID 19710929)
- [the compound binds to and results in increased activity of PPARA protein] which results in increased expression of CPA5 mRNA (PMID 19710929)
- [the compound binds to and results in increased activity of PPARA protein] which results in increased expression of CPNE5 mRNA (PMID 19710929)
- [the compound binds to and results in increased activity of PPARA protein] which results in increased expression of CPNE6 mRNA (PMID 19710929)
- [the compound binds to and results in increased activity of PPARA protein] which results in increased expression of CPNE9 mRNA (PMID 19710929)
- [the compound binds to and results in increased activity of PPARA protein] which results in increased expression of CPOX mRNA (PMID 19710929)
- PPARA protein promotes the reaction [the compound results in decreased expression of CPSF4 mRNA] (PMID 20059764)
- [the compound binds to and results in increased activity of PPARA protein] which results in increased expression of CPT1A mRNA (PMID 19710929)
- PPARA protein affects the reaction [the compound results in increased expression of CPT1A mRNA] (PMID 15777286)
- [the compound binds to and results in increased activity of PPARA protein] which results in increased expression of CPT1B mRNA (PMID 19710929)
- [the compound co-treated with PPARA protein] results in increased expression of CPT1B mRNA (PMID 17275789)
- PPARA protein promotes the reaction [the compound results in increased expression of CPT1B mRNA] (PMID 17950772)
- PPARA protein promotes the reaction [the compound results in increased expression of CPT2 mRNA] (PMID 17950772)
- [the compound binds to and results in increased activity of PPARA protein] which results in decreased expression of CRABP1 mRNA (PMID 19710929)
- [the compound binds to and results in increased activity of PPARA protein] which results in increased expression of CRAT mRNA (PMID 19710929)
- PPARA protein promotes the reaction [the compound results in increased expression of CRAT mRNA] (PMID 17950772, 20059764)
- [the compound binds to and results in increased activity of PPARA protein] which results in decreased expression of CREB1 mRNA (PMID 19710929)
- [the compound binds to and results in increased activity of PPARA protein] which results in decreased expression of CREB3L2 mRNA (PMID 19710929)
- [the compound binds to and results in increased activity of PPARA protein] which results in increased expression of CREB3L3 mRNA (PMID 19710929)
- [the compound binds to and results in increased activity of PPARA protein] which results in increased expression of CREG1 mRNA (PMID 19710929)
- NCF1 protein promotes the reaction [the compound results in decreased expression of CRHR2 mRNA] (PMID 17950772)
- [the compound binds to and results in increased activity of PPARA protein] which results in decreased expression of CRMP1 mRNA (PMID 19710929)
- [the compound binds to and results in increased activity of PPARA protein] which results in decreased expression of CROCC mRNA (PMID 19710929)
- [the compound binds to and results in increased activity of PPARA protein] which results in increased expression of CROT mRNA (PMID 19710929)
- [the compound co-treated with PPARA] results in increased expression of CROT mRNA (PMID 20813756)
- [the compound binds to and results in increased activity of PPARA protein] which results in decreased expression of CRP mRNA (PMID 19710929)
- PPARA protein affects the reaction [the compound results in decreased expression of CRP mRNA] (PMID 17321000)
- [the compound binds to and results in increased activity of PPARA protein] which results in increased expression of CRY1 mRNA (PMID 19710929)
- [the compound binds to and results in increased activity of PPARA protein] which results in decreased expression of CRYL1 mRNA (PMID 19710929)
- [the compound binds to and results in increased activity of PPARA protein] which results in increased expression of CSAD mRNA (PMID 19710929)
- [the compound binds to and results in increased activity of PPARA protein] which results in increased expression of CSNK2A2 mRNA (PMID 19710929)
- [the compound binds to and results in increased activity of PPARA protein] which results in increased expression of CSRNP3 mRNA (PMID 19710929)
- [the compound binds to and results in increased activity of PPARA protein] which results in decreased expression of CSRP2 mRNA (PMID 19710929)
- [the compound binds to and results in increased activity of PPARA protein] which results in decreased expression of CSRP3 mRNA (PMID 19710929)
- [the compound binds to and results in increased activity of PPARA protein] which results in increased expression of CST11 mRNA (PMID 19710929)
- [the compound binds to and results in increased activity of PPARA protein] which results in decreased expression of CST6 mRNA (PMID 19710929)
- [the compound binds to and results in increased activity of PPARA protein] which results in increased expression of CSTA mRNA (PMID 19710929)
- [the compound binds to and results in increased activity of PPARA protein] which results in increased expression of CTDP1 mRNA (PMID 19710929)
- [the compound binds to and results in increased activity of PPARA protein] which results in decreased expression of CTH mRNA (PMID 19710929)
- NCF1 protein promotes the reaction [the compound results in decreased expression of CTLA4 mRNA] (PMID 17950772)
- [the compound co-treated with PPARA] results in increased expression of CTPS1 mRNA (PMID 20813756)
- PPARA protein promotes the reaction [the compound results in decreased expression of CTSA mRNA] (PMID 20059764)
- PPARA protein promotes the reaction [the compound results in decreased expression of CTSE mRNA] (PMID 20059764)
- PPARA protein promotes the reaction [the compound results in increased expression of CTSE mRNA] (PMID 20059764)
- PPARA protein affects the reaction [the compound results in increased expression of CUL4B mRNA] (PMID 21318169)
- PPARA protein promotes the reaction [the compound results in increased expression of CUL7 mRNA] (PMID 17950772)
- [the compound binds to and results in increased activity of PPARA protein] which results in decreased expression of CWC27 mRNA (PMID 19710929)
- [the compound binds to and results in increased activity of PPARA protein] which results in decreased expression of CXADR mRNA (PMID 19710929)
- [the compound binds to and results in increased activity of PPARA protein] which results in decreased expression of CXCL1 mRNA (PMID 19710929)
- the compound inhibits the reaction [1-Naphthylisothiocyanate results in increased expression of CXCL1 mRNA] (PMID 27853831)
- PPARA protein affects the reaction [the compound inhibits the reaction [1-Naphthylisothiocyanate results in increased expression of CXCL1 mRNA]] (PMID 27853831)
- PPARA protein promotes the reaction [the compound results in decreased expression of CXCL1 mRNA] (PMID 20059764)
- PPARA protein promotes the reaction [the compound results in decreased expression of CXCL12 mRNA] (PMID 17950772)
- [the compound binds to and results in increased activity of PPARA protein] which results in decreased expression of CXCL13 mRNA (PMID 19710929)
- [the compound binds to and results in increased activity of PPARA protein] inhibits the reaction [Lipopolysaccharides results in increased expression of CXCL2 protein] (PMID 18653653)
- the compound inhibits the reaction [1-Naphthylisothiocyanate results in increased expression of CXCL2 mRNA] (PMID 27853831)
- the compound inhibits the reaction [Cisplatin results in increased expression of CXCL2 mRNA] (PMID 15814532)
- PPARA protein affects the reaction [the compound inhibits the reaction [1-Naphthylisothiocyanate results in increased expression of CXCL2 mRNA]] (PMID 27853831)
- [the compound binds to and results in increased activity of PPARA protein] which results in decreased expression of CXCL5 mRNA (PMID 19710929)
- [the compound co-treated with PPARA] results in decreased expression of CXCL9 mRNA (PMID 20813756)
- [the compound binds to and results in increased activity of PPARA protein] which results in decreased expression of CYB5A mRNA (PMID 19710929)
- the compound inhibits the reaction [PNPLA2 gene mutant form results in increased expression of CYBB mRNA] (PMID 25285770)
- [the compound co-treated with PPARA] results in increased expression of CYCS mRNA (PMID 20813756)
- PPARA protein promotes the reaction [the compound results in increased expression of CYCS mRNA] (PMID 20059764)
- [the compound binds to and results in increased activity of PPARA protein] which results in increased expression of CYLC1 mRNA (PMID 19710929)
- [the compound binds to and results in increased activity of PPARA protein] which results in decreased expression of CYLD mRNA (PMID 19710929)
- [the compound co-treated with PPARA] results in increased expression of CYM mRNA (PMID 20813756)
- PPARA protein promotes the reaction [the compound results in increased expression of CYP17A1 mRNA] (PMID 20059764)
- [the compound co-treated with PPARA] results in decreased expression of CYP1A2 mRNA (PMID 20813756)
- the compound inhibits the reaction [Phenobarbital results in increased expression of CYP1A2 mRNA] (PMID 17962186)
- PPARA protein promotes the reaction [the compound results in decreased expression of CYP1A2 mRNA] (PMID 18467677, 20059764)
- [the compound binds to and results in increased activity of PPARA protein] which results in decreased expression of CYP26A1 mRNA (PMID 19710929)
- NCF1 protein promotes the reaction [the compound results in decreased expression of CYP27A1 mRNA] (PMID 17950772)
- PPARA protein promotes the reaction [the compound results in decreased expression of CYP2A5 mRNA] (PMID 18467677)
- [the compound binds to and results in increased activity of PPARA protein] which results in decreased expression of CYP2B10 mRNA (PMID 19710929)
- the compound inhibits the reaction [1,4-bis(2-(3,5-dichloropyridyloxy))benzene promotes the reaction [NR1I3 protein binds to CYP2B10 promoter]] (PMID 17962186)
- the compound inhibits the reaction [Phenobarbital results in increased expression of CYP2B10 mRNA] (PMID 17962186)
- PPARA protein promotes the reaction [the compound results in decreased expression of CYP2B10 mRNA] (PMID 19850644, 20059764)
- [the compound co-treated with PPARA] results in decreased expression of CYP2C23 mRNA (PMID 20813756)
- PPARA protein affects the reaction [the compound results in decreased expression of CYP2C23 mRNA] (PMID 17405874)
- [the compound co-treated with PPARA] results in decreased expression of CYP2C29 mRNA (PMID 20813756)
- PPARA protein affects the reaction [the compound results in decreased expression of CYP2C29 mRNA] (PMID 17405874)
- [the compound co-treated with PPARA] results in decreased expression of CYP2C37 mRNA (PMID 20813756)
- PPARA protein promotes the reaction [the compound results in decreased expression of CYP2C37 mRNA] (PMID 18467677, 20059764)
- PPARA protein affects the reaction [the compound results in decreased expression of CYP2C38 mRNA] (PMID 17405874)
- NCF1 protein promotes the reaction [the compound results in decreased expression of CYP2C39 mRNA] (PMID 17950772)
- [the compound binds to and results in increased activity of PPARA protein] which results in decreased expression of CYP2C39 mRNA (PMID 19710929)
- [the compound co-treated with PPARA] results in decreased expression of CYP2C39 mRNA (PMID 20813756)
- PPARA protein affects the reaction [the compound results in increased expression of CYP2C39 mRNA] (PMID 15777286)
- PPARA protein promotes the reaction [the compound results in increased expression of CYP2C39 mRNA] (PMID 20059764)
- [the compound co-treated with PPARA] results in decreased expression of CYP2C40 mRNA (PMID 20813756)
- PPARA protein affects the reaction [the compound results in decreased expression of CYP2C40 mRNA] (PMID 17405874)
- PPARA protein promotes the reaction [the compound results in decreased expression of CYP2C40 mRNA] (PMID 20059764)
- PPARA protein promotes the reaction [the compound results in decreased expression of CYP2C50 mRNA] (PMID 18467677)
- [the compound co-treated with PPARA] results in decreased expression of CYP2C54 mRNA (PMID 20813756)
- PPARA protein promotes the reaction [the compound results in decreased expression of CYP2C54 mRNA] (PMID 18467677)
- [the compound binds to and results in increased activity of PPARA protein] which results in increased expression of CYP2C65 mRNA (PMID 18489776)
- PPARA protein inhibits the reaction [the compound results in increased expression of CYP2C65 mRNA] (PMID 18467677)
- [the compound co-treated with PPARA] results in decreased expression of CYP2C70 mRNA (PMID 20813756)
- PPARA protein promotes the reaction [the compound results in decreased expression of CYP2C70 mRNA] (PMID 18467677)
- [the compound co-treated with PPARA] results in decreased expression of CYP2D10 mRNA (PMID 20813756)
- PPARA protein promotes the reaction [the compound results in decreased expression of CYP2D13 mRNA] (PMID 18467677)
- [the compound co-treated with PPARA] results in decreased expression of CYP2F2 mRNA (PMID 20813756)
- [the compound co-treated with PPARA] results in decreased expression of CYP2G1 mRNA (PMID 20813756)
- [the compound binds to and results in increased activity of PPARA protein] which results in decreased expression of CYP2J6 mRNA (PMID 19710929)
- [the compound binds to and results in increased activity of PPARA protein] which results in decreased expression of CYP2R1 mRNA (PMID 19710929)
- [the compound binds to and results in increased activity of PPARA protein] which results in increased expression of CYP2S1 mRNA (PMID 19710929)
- [the compound binds to and results in increased activity of PPARA protein] which results in decreased expression of CYP39A1 mRNA (PMID 19710929)
- PPARA protein inhibits the reaction [the compound results in increased expression of CYP39A1 mRNA] (PMID 17950772)
- the compound inhibits the reaction [Phenobarbital results in increased expression of CYP3A11 mRNA] (PMID 17962186)
- RXRA protein inhibits the reaction [the compound results in increased expression of CYP3A11 mRNA] (PMID 19176532)
- RXRA protein inhibits the reaction [the compound results in increased expression of CYP3A11 protein] (PMID 19176532)
- [the compound binds to and results in increased activity of PPARA protein] which results in decreased expression of CYP3A13 mRNA (PMID 19710929)
- [the compound binds to and results in increased activity of PPARA protein] which results in decreased expression of CYP3A25 mRNA (PMID 19710929)
- PPARA protein promotes the reaction [the compound results in decreased expression of CYP3A25 mRNA] (PMID 18467677)
- [the compound binds to and results in increased activity of PPARA protein] which results in decreased expression of CYP3A44 mRNA (PMID 19710929)
- PPARA protein affects the reaction [the compound results in increased expression of CYP4A1 mRNA] (PMID 8700121)
- HNF4A gene mutant form inhibits the reaction [the compound results in increased expression of CYP4A10 mRNA] (PMID 38810120)
- [the compound binds to and results in increased activity of PPARA protein] which results in increased expression of CYP4A10 mRNA (PMID 18489776)
- [the compound co-treated with PPARA] results in increased expression of CYP4A10 mRNA (PMID 20813756)
- [the compound co-treated with Pregnenolone Carbonitrile] results in increased expression of CYP4A10 mRNA (PMID 23626729)
- PPARA gene mutant form inhibits the reaction [the compound results in increased expression of CYP4A10 mRNA] (PMID 20637823, 25689681)
- PPARA protein affects the reaction [the compound results in increased expression of CYP4A10 mRNA] (PMID 15777286, 16221962)
- PPARA protein promotes the reaction [the compound results in increased expression of CYP4A10 mRNA] (PMID 20059764)
- PPARA protein promotes the reaction [the compound results in increased expression of CYP4A10 protein] (PMID 15363585, 20059764)
- PPARGC1B protein inhibits the reaction [the compound results in increased expression of CYP4A10 mRNA] (PMID 17932310)
- [the compound co-treated with PPARA] results in increased expression of CYP4A12A mRNA (PMID 20813756)
- PPARA protein promotes the reaction [the compound results in increased expression of CYP4A12B mRNA] (PMID 20059764)
- [Methionine deficiency co-treated with Choline deficiency co-treated with the compound] results in increased expression of CYP4A14 mRNA (PMID 19593819)
- NR0B2 protein promotes the reaction [[Methionine deficiency co-treated with Choline deficiency co-treated with the compound] results in increased expression of CYP4A14 mRNA] (PMID 19593819)
- [the compound co-treated with PPARA] results in increased expression of CYP4A14 mRNA (PMID 20813756)
- PPARA protein affects the reaction [the compound results in increased expression of CYP4A14 mRNA] (PMID 16221962)
- PPARA protein promotes the reaction [the compound results in increased expression of CYP4A14 mRNA] (PMID 18467677, 20059764)
- PPARA affects the reaction [the compound results in increased expression of CYP4A2 mRNA] (PMID 10787435)
- PPARA protein affects the reaction [the compound results in increased expression of CYP4A3 mRNA] (PMID 8700121)
- PPARA protein promotes the reaction [the compound results in decreased expression of CYP4B1 mRNA] (PMID 18467677)
- NCF1 protein promotes the reaction [the compound results in decreased expression of CYP4F14 mRNA] (PMID 17950772)
- [the compound co-treated with PPARA] results in decreased expression of CYP4F14 mRNA (PMID 20813756)
- PPARA protein promotes the reaction [the compound results in decreased expression of CYP4F14 mRNA] (PMID 18467677)
- [the compound binds to and results in increased activity of PPARA protein] which results in increased expression of CYP4F15 mRNA (PMID 19710929)
- [the compound binds to and results in increased activity of PPARA protein] which results in increased expression of CYP4F16 mRNA (PMID 18489776)
- [the compound binds to and results in increased activity of PPARA protein] which results in decreased expression of CYP4V3 mRNA (PMID 19710929)
- [the compound binds to and results in increased activity of PPARA protein] which results in decreased expression of CYP51 mRNA (PMID 19710929)
- PPARA protein promotes the reaction [the compound results in increased expression of CYP51 mRNA] (PMID 17950772)
- PPARA protein promotes the reaction [the compound results in increased expression of CYP51A1 mRNA] (PMID 18467677)
- PPARA protein affects the reaction [the compound results in decreased expression of CYP7A1 mRNA] (PMID 15777286)
- PPARA protein promotes the reaction [the compound results in decreased expression of CYP7A1 mRNA] (PMID 20059764, 20936131)
- [the compound co-treated with PPARA] results in decreased expression of CYP7B1 mRNA (PMID 20813756)
- PPARA protein promotes the reaction [the compound results in decreased expression of CYP7B1 mRNA] (PMID 20059764)
- PPARA protein affects the reaction [the compound results in increased expression of CYP8B1 mRNA] (PMID 15777286)
- PPARA protein promotes the reaction [the compound results in increased expression of D17H6S56E-5 mRNA] (PMID 20059764)
- [the compound co-treated with PPARA] results in increased expression of DAB1 mRNA (PMID 20813756)
- [the compound binds to and results in increased activity of PPARA protein] which results in increased expression of DAND5 mRNA (PMID 19710929)
- [the compound binds to and results in increased activity of PPARA protein] which results in increased expression of DAPK1 mRNA (PMID 19710929)
- [the compound binds to and results in increased activity of PPARA protein] which results in decreased expression of DAPP1 mRNA (PMID 19710929)
- PPARA protein promotes the reaction [the compound results in increased expression of DBI mRNA] (PMID 20059764)
- [the compound binds to and results in increased activity of PPARA protein] which results in decreased expression of DBT mRNA (PMID 19710929)
- [the compound co-treated with PPARA] results in increased expression of DCDC2C mRNA (PMID 20813756)
- [the compound binds to and results in increased activity of PPARA protein] which results in decreased expression of DCLK3 mRNA (PMID 19710929)
- [the compound co-treated with PPARA] results in decreased expression of DCLK3 mRNA (PMID 20813756)
- [the compound binds to and results in increased activity of PPARA protein] which results in decreased expression of DCST2 mRNA (PMID 19710929)
- [the compound binds to and results in increased activity of PPARA protein] which results in decreased expression of DCSTAMP mRNA (PMID 19710929)
- [the compound co-treated with PPARA] results in decreased expression of DCT mRNA (PMID 20813756)
- PPARA protein affects the reaction [the compound results in increased expression of DCUN1D2 mRNA] (PMID 21318169)
- [the compound binds to and results in increased activity of PPARA protein] which results in increased expression of DDB2 mRNA (PMID 19710929)
- [the compound binds to and results in increased activity of PPARA protein] which results in decreased expression of DDI1 mRNA (PMID 19710929)
- [the compound binds to and results in increased activity of PPARA protein] which results in increased expression of DDX25 mRNA (PMID 19710929)
- [the compound binds to and results in increased activity of PPARA protein] which results in increased expression of DDX28 mRNA (PMID 19710929)
- [the compound binds to and results in increased activity of PPARA protein] which results in increased expression of DDX31 mRNA (PMID 19710929)
- [the compound binds to and results in increased activity of PPARA protein] which results in increased expression of DDX51 mRNA (PMID 19710929)
- [the compound co-treated with PPARA] results in decreased expression of DDX60 mRNA (PMID 20813756)

Compound: pirinixic acid (MeSH C006253)
